Organism: Haemophilus influenzae Rd KW20
Source: RegPrecise 3
Regulator type: Transcription factor
Regulation mode: activator (repressor)
Size: 28 genes in 9 operons
Method: comparative genomics reconstruction; positions are relative to the first gene's start codon

Regulated operons:
- frdA-frdB-frdC-frdD. Site: TAGCTTTTTTGAGGTA at -151 (score 4.6). Genes: frdA (HI0835): Fumarate reductase subunit A (EC 1.3.5.4); frdB (HI0834): Fumarate reductase subunit B (EC 1.3.5.4); frdC (HI0833): Fumarate reductase subunit C (EC 1.3.5.4); frdD (HI0832): Fumarate reductase subunit D (EC 1.3.5.4).
- mdh. Site: TAACACATAAGGAGTA at -19 (score 3.8). Genes: mdh (HI1210): Malate dehydrogenase (EC 1.1.1.37).
- dmsA-dmsB-dmsC-dmsD-dmsX. Sites: TACCTATTAATGATTA at -105 (score 4.5); TAACTCGTTTTAGTTA at -47 (score 4.7). Genes: dmsA (HI1047): Dimethyl sulfoxide reductase, chain A (EC 1.8.99.-); dmsB (HI1046): Dimethyl sulfoxide reductase, chain B (EC 1.8.99.-); dmsC (HI1045): Dimethyl sulfoxide reductase, chain C (EC 1.8.99.-); dmsD (HI1044): Dimethyl sulfoxide reductase chaperone protein dmsD; dmsX (HI1043): Predicted ferredoxin.
- torY-torZ. Site: TAACTATAAGTAGTTA at -48 (score 4.6). Genes: torY (HI0644): Biotin sulfoxide reductase, cytochrome c-type; torZ (HI0643): Biotin sulfoxide reductase.
- arcA. Site: CACTTTTTTATTGTTA at -83 (score 3.7). Genes: arcA (HI0884): Anaerobic metabolism transcriptional regulator arcA, OmpR family.
- ccmA-ccmB-ccmC-ccmD-ccmE-ccmF-ccmG-ccmH-ccmH. Site: TACTTCTAAAGAGTTA at -84 (score 4.6). Genes: ccmA (HI1089): ABC transporter involved in cytochrome c biogenesis, ATPase component CcmA; ccmB (HI1090): ABC transporter involved in cytochrome c biogenesis, CcmB subunit; ccmC (HI1091): Cytochrome c-type biogenesis protein CcmC, putative heme lyase for CcmE; ccmD (HI1092): Cytochrome c-type biogenesis protein CcmD, interacts with CcmCE; ccmE (HI1093): Cytochrome c-type biogenesis protein CcmE, heme chaperone; ccmF (HI1094): Cytochrome c heme lyase, subunit CcmF; ccmG (HI1095): Cytochrome c-type biogenesis protein CcmG/DsbE, thiol:disulfide oxidoreductase; ccmH (HI1096m): Cytochrome c heme lyase, subunit CcmH; ccmH (HI1097m): Cytochrome c heme lyase, subunit CcmH.
- nrfA-nrfB-nrfC-nrfD. Site: TACCTCTTTTTGAGTA at -99 (score 4.7). Genes: nrfA (HI1069): Nitrite reductase, cytochrome c(552); nrfB (HI1068): Cytochrome c-type protein NrfB precursor; nrfC (HI1067): Nitrite reductase, Fe-S center subunit; nrfD (HI1066): Nitrite reductase, NrfD component.
- eno. Sites: TAACCCGTTTTAATTA at -37 (score 4.2); TAACTTAATTGAGGAA at -23 (score 4.2). Genes: eno (HI0932): Enolase (EC 4.2.1.11).
- pckA. Site: TCACTAAAAAGAGGTA at -126 (score 3.8). Genes: pckA (HI0809): Phosphoenolpyruvate carboxykinase (EC 4.1.1.49).

Regulon: NarP regulon
Biological process: Nitrate and nitrite respiration
Effector: Nitrite; Nitrate
Regulator family: LuxR
Regulator locus tag: HI0726
Regulog: NarP - Pasteurellales
